cadmium telluride
Oncorhynchus mykiss, Comparative Toxicogenomics Database, MeSH C028337

Cadmium telluride results in decreased expression of mRNA:
- FABP3 (PMID 20596552)

Cadmium telluride results in increased expression of mRNA:
- PTGDS (PMID 20596552)

Interactions in context:
- [cadmium telluride co-treated with cadmium sulfide] results in increased expression of ACTB mRNA (PMID 20596552)
- [cadmium telluride co-treated with cadmium sulfide] results in decreased expression of C1R mRNA (PMID 20596552)
- [cadmium telluride co-treated with cadmium sulfide] results in increased expression of CST3 mRNA (PMID 20596552)
- [cadmium telluride co-treated with cadmium sulfide] results in decreased expression of CXCR4 mRNA (PMID 20596552)
- [cadmium telluride co-treated with cadmium sulfide] results in decreased expression of CYGB mRNA (PMID 20596552)
- [cadmium telluride co-treated with cadmium sulfide] results in increased expression of CYP1A1 mRNA (PMID 20596552)
- [cadmium telluride co-treated with cadmium sulfide] results in increased expression of CYP2K4 mRNA (PMID 20596552)
- [cadmium telluride co-treated with cadmium sulfide] results in decreased expression of DBT mRNA (PMID 20596552)
- [cadmium telluride co-treated with cadmium sulfide] results in decreased expression of GAPDH mRNA (PMID 20596552)
- [cadmium telluride co-treated with cadmium sulfide] results in increased expression of GLULB mRNA (PMID 20596552)
- [cadmium telluride co-treated with cadmium sulfide] results in increased expression of HBA1 mRNA (PMID 20596552)
- [cadmium telluride co-treated with cadmium sulfide] results in increased expression of MT1A mRNA (PMID 20596552)
- [cadmium telluride co-treated with cadmium sulfide] results in increased expression of MYC mRNA (PMID 20596552)
- [cadmium telluride co-treated with cadmium sulfide] results in decreased expression of MYH1 mRNA (PMID 20596552)
- [cadmium telluride co-treated with cadmium sulfide] results in decreased expression of MYOD1 mRNA (PMID 20596552)
- [cadmium telluride co-treated with cadmium sulfide] results in decreased expression of OPN1MW mRNA (PMID 20596552)
- [cadmium telluride co-treated with cadmium sulfide] results in decreased expression of PRLR mRNA (PMID 20596552)
- [cadmium telluride co-treated with cadmium sulfide] results in increased expression of RBP4 mRNA (PMID 20596552)
- [cadmium telluride co-treated with cadmium sulfide] results in increased expression of RPL23A mRNA (PMID 20596552)
- [cadmium telluride co-treated with cadmium sulfide] results in increased expression of RPS6 mRNA (PMID 20596552)
- [cadmium telluride co-treated with cadmium sulfide] results in increased expression of UBA52 mRNA (PMID 20596552)
- [cadmium telluride co-treated with cadmium sulfide] results in decreased expression of UCN mRNA (PMID 20596552)
- [cadmium telluride co-treated with cadmium sulfide] results in decreased expression of VLDLR mRNA (PMID 20596552)
- [cadmium telluride co-treated with cadmium sulfide] results in increased expression of ZP2.3 mRNA (PMID 20596552)
